LINC01013 (Homo sapiens): relations recorded in Comparative Toxicogenomics Database

LINC01013 is affected by perfluorooctanoic acid [PMID 36326898]; trichostatin A [PMID 26705709].